A KEGG ortholog group

## Pathways
  FoxO signaling pathway (map04068)
  Cell cycle (map04110)
  Endocytosis (map04144)
  Cellular senescence (map04218)
  Wnt signaling pathway (map04310)
  TGF-beta signaling pathway (map04350)
  Apelin signaling pathway (map04371)
  Hippo signaling pathway (map04390)
  Adherens junction (map04520)
  Signaling pathways regulating pluripotency of stem cells (map04550)
  Th17 cell differentiation (map04659)
  map04900 (map04900)
  AGE-RAGE signaling pathway in diabetic complications (map04933)
  Hepatitis B (map05161)
  Human T-cell leukemia virus 1 infection (map05166)
  Pathways in cancer (map05200)
  Colorectal cancer (map05210)
  Pancreatic cancer (map05212)
  Chronic myeloid leukemia (map05220)
  Hepatocellular carcinoma (map05225)
  Gastric cancer (map05226)
  Inflammatory bowel disease (map05321)
  Diabetic cardiomyopathy (map05415)

## Diseases
  Loeys-Dietz syndrome (H00800)

Name of this ortholog: mothers against decapentaplegic homolog 3
KEGG ortholog K23605
Symbol: SMAD3

## Genes in model organisms
  Homo sapiens (human): SMAD3
  Mus musculus (house mouse): Smad3
  Drosophila melanogaster (fruit fly): Smox
  Rattus norvegicus (rat): Smad3
  Danio rerio (zebrafish): smad3b, smad3a

## Cross-references
  GO: 0070410

## References
  Arai T et al. Genomic structure of the human Smad3 gene and its infrequent alterations in colorectal cancers. Cancer Lett 122:157-63 (1998) PMID:9464505
